Data on one enzyme class from the literature (BRENDA)
Reaction: acetyl-CoA + (S)-2,3,4,5-tetrahydropyridine-2,6-dicarboxylate + H2O = CoA + L-2-acetamido-6-oxoheptanedioate

Natural substrates and products:
- enzyme is involved in the biosynthesis of lysine; Priestia megaterium, Priestia megaterium CII 19 [Chatterjee 1982]

Substrates and products:
- acetyl-CoA + L-tetrahydrodipicolinate -> CoA + L-N-acetyl-2-amino-6-oxopimelate (succinyl-CoA is ineffective); Priestia megaterium [Chatterjee 1982]

Specific activity:
- 0.011 µmol/min/mg; Priestia megaterium [Chatterjee 1982]

pH optimum:
- 8 (assay at); Priestia megaterium [Chatterjee 1982]

Temperature optimum:
- 30 °C (assay at); Priestia megaterium [Chatterjee 1982]

Enzyme: EC 2.3.1.89: tetrahydrodipicolinate N-acetyltransferase.
Class: Transferases > Acyltransferases > Transferring groups other than aminoacyl groups
Synonyms: acetyltransferase, tetrahydrodipicolinate, methanol:5-hydroxy-benzimidazolylcobamide methyltransferase, tetrahydrodipicolinate acetylase, tetrahydrodipicolinate:acetyl-CoA acetyltransferase
BRENDA pathways: lysine metabolism
KEGG pathways: Biosynthesis of secondary metabolites; Lysine biosynthesis
MetaCyc pathways: L-lysine biosynthesis II
Protein:
- CII 19; Priestia megaterium, Priestia megaterium CII 19 [Chatterjee 1982]

References:
[Chatterjee 1982] Chatterjee, S.P.; White, P.J. Activities and regulation of the enzymes of lysine biosynthesis in a lysine-excreting strain of Bacillus megaterium (1982), J. Gen. Microbiol., 128, 1073-1081.